MNXR198634: Quinol monooxygenase (menaquinol 8)

Reaction: 2 superoxide + MK-8 + 2 H(+) = Menaquinol 8 + 2 O2
Mass and charge balanced.
Compounds:
- superoxide (MNXM1107906; chebi:18421), O2, charge -1, SMILES [O][O-]
- MK-8 (MNXM1370053; chebi:205208), C51H72O2, charge 0, SMILES CC(C)=CCCC(C)=CCCC(C)=CCCC(C)=CCCC(C)=CCCC(C)=CCCC(C)=CCCC(C)=CCC1=C(C)C(=O)C2=C(C=CC=C2)C1=O
- H(+) (MNXM1; mnx:PROTON), H, charge 1, SMILES [H+]
- Menaquinol 8 (MNXM1368769; biggM:mql8), C51H74O2, charge 0, SMILES CC(C)=CCCC(C)=CCCC(C)=CCCC(C)=CCCC(C)=CCCC(C)=CCCC(C)=CCCC(C)=CCC1=C(O)C2=C(C=CC=C2)C(O)=C1C
- O2 (MNXM735438; chebi:15379), O2, charge 0, SMILES O=O

The same reaction in each source database:
- BiGG QMO3 (Quinol monooxygenase (menaquinol 8)): 2 H+ + Menaquinone 8 + 2 Superoxide anion = Menaquinol 8 + 2 O2 O2
